Pathway figure: Regulation of metabolism by p53 in proliferating cells
Paper: The Role of p53 in Metabolic Regulation. Anna M. Puzio-Kuter. Genes Cancer. 2011 Apr;2(4):385-391. PMC3135642, F1
Automatic matches of the figure's words to Homo sapiens gene names (unchecked): SLC2A3, SLC2A4, NFKB1, SLC2A1, CHUK, IKBKB, IKBKG, IKBKE, TBK1, GLS2, TP53, TP63, TP73, HK1, GCK, HK2, HK3, TIGAR, SCO2, VCAN, POU2F1, SLC22A1

Caption: Regulation of metabolism by p53 in proliferating cells. p53 induces TP53-induced glycolysis and apoptosis regulator (TIGAR), hexokinase, inhibits phosphoglycerate mutase (PGM), and represses glucose transporter 1 and 4 (GLUT1 and GLUT4), resulting in inhibition of glycolysis and opposing the Warburg effect that is seen in many cancers. Oxidative phosphorylation is enhanced by p53 induction of synthesis of cytochrome c oxidase 2 (SCO2) and glutaminase 2 (GLS2). p53 can also regulate the glycolytic pathway through IKK/NF-κB signaling.
